SPATA7 maintains photoreceptor-specific distal connecting cilium - PMID:29899041 - KRC
Organism: Mus musculus
Type: Gene Ontology causal activity model
incomplete, pending availability of new GO terms in Noctua (20190513)

Activities:
1. activity of Spata7 [PMID 29899041]
   input: Rpgr [PMID 29899041]
   occurs in: photoreceptor distal connecting cilium [PMID 29899041]; retina [PMID 29899041]
   part of: protein localization to photoreceptor connecting cilium [PMID 29899041]

2. activity of Spata7 [PMID 29899041]
   input: Ahi1 [PMID 29899041]
   occurs in: photoreceptor distal connecting cilium [PMID 29899041]; retina [PMID 29899041]
   part of: protein localization to photoreceptor connecting cilium [PMID 29899041]

3. activity of Spata7 [PMID 29899041]
   input: Nphp1 [PMID 29899041]
   occurs in: photoreceptor distal connecting cilium [PMID 29899041]; retina [PMID 29899041]
   part of: protein localization to photoreceptor connecting cilium [PMID 29899041]

4. activity of Spata7 [PMID 29899041]
   input: Nphp4 [PMID 29899041]
   occurs in: photoreceptor distal connecting cilium [PMID 29899041]; retina [PMID 29899041]
   part of: protein localization to photoreceptor connecting cilium [PMID 29899041]

5. activity of Spata7 [PMID 29899041]
   input: Rpgrip1 [PMID 29899041]
   occurs in: photoreceptor distal connecting cilium [PMID 29899041]; retina [PMID 29899041]
   part of: protein localization to photoreceptor connecting cilium [PMID 29899041]

6. activity of Spata7 [PMID 29899041]
   input: Cep290 [PMID 29899041]
   occurs in: photoreceptor distal connecting cilium [PMID 29899041]; retina [PMID 29899041]
   part of: protein localization to photoreceptor connecting cilium [PMID 29899041]

7. activity of Spata7 [PMID 29899041]
   occurs in: rod photoreceptor outer segment [PMID 29899041]; retina [PMID 29899041]
   part of: microtubule cytoskeleton organization [PMID 29899041]

8. activity of Cep290 [PMID 29899041]
   occurs in: rod photoreceptor outer segment [PMID 29899041]; retina [PMID 29899041]
   part of: microtubule cytoskeleton organization [PMID 29899041]

9. protein binding, enabled by Spata7 [PMID 29899041]
   occurs in: cellular_component [PMID 29899041]; retina [PMID 29899041]

10. protein binding, enabled by Rpgr [PMID 29899041]
   occurs in: cellular_component [PMID 29899041]; retina [PMID 29899041]

11. protein binding, enabled by Ahi1 [PMID 29899041]
   occurs in: cellular_component [PMID 29899041]; retina [PMID 29899041]

12. protein binding, enabled by Nphp1 [PMID 29899041]
   occurs in: cellular_component [PMID 29899041]; retina [PMID 29899041]

13. protein binding, enabled by Nphp4 [PMID 29899041]
   occurs in: cellular_component [PMID 29899041]; retina [PMID 29899041]

14. protein binding, enabled by Rpgrip1 [PMID 29899041]
   occurs in: cellular_component [PMID 29899041]; retina [PMID 29899041]
Other statements:
- Ahi1 (located in photoreceptor distal connecting cilium (part of retina)) [PMID 29899041]
- Cep290 (located in photoreceptor distal connecting cilium (part of retina)) [PMID 29899041]
- Cep290 (located in photoreceptor proximal connecting cilium (part of retina)) [PMID 29899041]
- Cfap410 (located in ciliary basal body (part of photoreceptor cell cilium; part of retina)) [PMID 29899041]
- Ift52 (located in ciliary basal body (part of photoreceptor cell cilium; part of retina)) [PMID 29899041]
- Nphp1 (located in photoreceptor distal connecting cilium (part of retina)) [PMID 29899041]
- Nphp4 (located in photoreceptor distal connecting cilium (part of retina)) [PMID 29899041]
- Rp1 (located in axoneme (part of photoreceptor cell cilium; part of retina)) [PMID 29899041]
- Rpgr (located in photoreceptor distal connecting cilium (part of retina)) [PMID 29899041]
- Rpgrip1 (located in photoreceptor distal connecting cilium (part of retina)) [PMID 29899041]
- Sdccag8 (located in ciliary basal body (part of photoreceptor cell cilium; part of retina)) [PMID 29899041]
- Spata7
- Spata7 (located in photoreceptor distal connecting cilium (part of retina)) [PMID 29899041]
- microtubule cytoskeleton organization
- molecular_function (occurs in retina) [PMID 29899041]
- rod photoreceptor outer segment

Gene products: Ahi1, Cep290, Cfap410, Ift52, Nphp1, Nphp4, Rp1, Rpgr, Rpgrip1, Sdccag8, Spata7